A compound

[Properties]
- Formula: C6H14N4O3
- Exact mass: 190.1066
- Mol weight: 190.20

[Reactions]
- L-Arginine + Oxygen <=> this compound (R13739, EC 1.14.-.-)
- this compound <=> L-Enduracididine + H2O (R13740, EC 4.2.1.-)

[Pathways]
- Biosynthesis of various other secondary metabolites (map00997)
- Metabolic pathways (map01100)
- Biosynthesis of secondary metabolites (map01110)

[Modules]
- Guanitoxin biosynthesis, arginine => guanitoxin (M01067)

Name of this compound: (2S,4S)-4-Hydroxy-L-arginine
KEGG compound C23190

[Cross-references]
- PubChem: 530846637
